Organism: Homo sapiens
Source: CORUM
Purification: coimmunoprecipitation; chromatography technology
Reference: PMID 26151332

Subunits (2):
- BMI1 (BMI1 proto-oncogene, polycomb ring finger): Polycomb complex protein BMI-1
- RNF2 (ring finger protein 2): E3 ubiquitin-protein ligase RING2

Complex: PCGF4-RING1B complex
Synonyms: BMI1-RNF2 complex
Functions: protein ubiquitination
